Otc (MGI:MGI:97448)
Organism: Mus musculus
Type: Gene Ontology causal activity model

Other statements:
- Otc (located in mitochondrial inner membrane) [high throughput direct assay: PMID 12865426]
- Otc (located in mitochondrion (part of brain)) [high throughput direct assay: PMID 14651853]
- Otc (located in mitochondrion (part of heart)) [high throughput direct assay: PMID 14651853]
- Otc (located in mitochondrion (part of liver)) [high throughput direct assay: PMID 14651853]
- Otc (located in mitochondrion (part of metanephros)) [high throughput direct assay: PMID 14651853]
- Otc (located in mitochondrion) [high throughput direct assay: PMID 18614015]